Causal activity model. Organism: Caenorhabditis elegans.

1. RNA polymerase II transcription regulatory region sequence-specific DNA binding, enabled by atf-6 [direct assay: PMID 24068940]
   input: skn-1 [PMID 24068940]
   part of: ATF6-mediated unfolded protein response [PMID 25298520]
2. GDP phosphatase activity, enabled by apy-1 [genetic interaction, mutant phenotype: PMID 18216284]
   part of: ATF6-mediated unfolded protein response [PMID 18216284]
3. Hsp70 protein binding, enabled by skn-1 [physical interaction: PMID 24068940]
   part of: ATF6-mediated unfolded protein response [PMID 26232625]
4. chitinase activity, enabled by cht-1 [direct assay: PMID 33691404]
   part of: ATF6-mediated unfolded protein response [PMID 16184190]
5. activity of fbxb-53 [high throughput expression pattern: PMID 16184190]
   is causally upstream of or within ATF6-mediated unfolded protein response [high throughput expression pattern: PMID 16184190]
6. activity of ZC168.2 [high throughput expression pattern: PMID 16184190]
   is causally upstream of or within ATF6-mediated unfolded protein response [high throughput expression pattern: PMID 16184190]
7. DNA-binding transcription activator activity, RNA polymerase II-specific, enabled by let-607 [biological aspect of ancestor: GO_REF:0000033]
   part of: IRE1-mediated unfolded protein response [PMID 16184190]
8. sulfatide binding, enabled by manf-1 [physical interaction: PMID 29497057]
   part of: ATF6-mediated unfolded protein response [PMID 29497057]

Gene products: ZC168.2, apy-1, atf-6, cht-1, fbxb-53, let-607, manf-1, skn-1

Model: C. elegans ATF6-mediated unfolded protein response